a menaquinone (cpd43486) in ModelSEED biochemistry

Formed in:
- S-Adenosyl-L-methionine + a 2-demethylmenaquinone <=> S-Adenosyl-homocysteine + H+ + a menaquinone (rxn49775)
- Nitrate + a menaquinol <=> H2O + Nitrite + a menaquinone (rxn49862)
- 2 H+ [inside] + Nitrate [inside] + a menaquinol [inside] <=> H2O [inside] + 2 H+ [outside] + Nitrite [inside] + a menaquinone [inside] (rxn49864)
- 2 H+ [outside] + Nitrite [outside] + 3 a menaquinol [inside] <=> 2 H2O [outside] + NH3 [outside] + 3 a menaquinone [inside] (rxn49870)
- 2 O2 + a menaquinol <=> 2 H+ + 2 O2- + a menaquinone (rxn49873)
- DMSO [outside] + a menaquinol [inside] <=> H2O [outside] + Methyl sulfide [outside] + a menaquinone [inside] (rxn49875)
- H+ + (CH3)3NO + a menaquinol <=> H2O + (CH3)3N + a menaquinone (rxn49878)
- 2 NO + a menaquinol <=> H2O + Nitrous oxide + a menaquinone (rxn49934)
- O2 + 2 a menaquinol <=> 2 H2O + 2 a menaquinone (rxn49941)
Consumed in:
- 2 S-Adenosyl-L-methionine + Reduced flavodoxin + a menaquinone <=> S-Adenosyl-homocysteine + L-Methionine + 3 H+ + 5'-Deoxyadenosine + Oxidized flavodoxin + an 8-methylmenaquinone (rxn48826)
- H2 + a menaquinone <=> a menaquinol (rxn49215)
- ProtoporphyrinogenIX + 3 a menaquinone <=> Protoporphyrin + 3 a menaquinol (rxn49791)
- Succinate + a menaquinone <=> Fumarate + a menaquinol (rxn49806)
- H2O + Methyl sulfide + a menaquinone <=> DMSO + a menaquinol (rxn49828)
- 2 H+ [inside] + H2 [inside] + a menaquinone [inside] <=> 2 H+ [outside] + a menaquinol [inside] (rxn49851)
- Formate + H+ + a menaquinone <=> CO2 + a menaquinol (rxn49853)
- NADH [inside] + 5 H+ [inside] + a menaquinone [inside] <=> NAD [inside] + 4 H+ [outside] + a menaquinol [inside] (rxn49858)
- S-Dihydroorotate + a menaquinone <=> Orotate + a menaquinol (rxn49874)
- Glycerol-3-phosphate + a menaquinone <=> Glycerone-phosphate + a menaquinol (rxn49876)
- NADH + H+ + a menaquinone <=> NAD + a menaquinol (rxn49877)
- L-Malate + a menaquinone <=> Oxaloacetate + a menaquinol (rxn49927)
- 2 H+ + Sulfite + H2S + a menaquinone <=> H2S2O3 + a menaquinol (rxn53037)
- H2O + Sulfite + a menaquinone <=> Sulfate + a menaquinol (rxn54199)